Pathway figure: Oxidative Stress Is a Key Modulator in the Development of Nonalcoholic Fatty Liver Disease
Paper: Oxidative Stress Is a Key Modulator in the Development of Nonalcoholic Fatty Liver Disease. Yuanqiang Ma, et al. Antioxidants (Basel). 2022 Jan;11(1):91. PMC8772974, F3
Possible Homo sapiens genes, matched automatically to the figure's text: CGAS, TLR4, UCP2

Caption: The mechanism of ROS involved in pro-inflammatory Kupffer cells. Fatty acid intake increases lipid accumulation in hepatocytes, whereas oxidative stress involves the release of mtDNA from damaged hepatocytes. KCs activated by mtDNA promotes the secretion of pro-inflammatory factors through the cGAS/STING axis and is dependent on the NF-kB pathway. LPS-mediated inflammation through activation of MAPK and NF-kB pathways. Meanwhile, LPS activates TLR4 to promote NOX2 production of ROS. Large amounts of ROS increase MAPK and NF-kB transcription and promote production of inflammatory cytokines as well as (IL-1β, TNF-α, and IL-6, etc.). Mitochondria are the main organelle for ROS production, and UCP2 localized in the inner mitochondrial membrane increase proton transfer to downregulate mitochondrial membrane potential to control ROS levels. NRF2 regulate negatively ROS by increasing the production of antioxidant factors.
